LCN8, lipocalin 8 (Homo sapiens)
================================

Lipid-related gene in the LIPID MAPS Proteome Database (LMP002316). Gene ID 138307. UniProt Q6JVE9.

Synonyms: EP17; LCN5
Alternate names: epididymal-specific lipocalin-8; lipocalin 5
Map Location: 9q34.3
Summary: Members of the lipocalin family, such as LCN8, have a common structure consisting of an 8-stranded antiparallel beta-barrel that forms a cup-shaped ligand-binding pocket or calyx. Lipocalins generally bind small hydrophobic ligands and transport them to specific cells (Suzuki et al., 2004 [PubMed 15363845]).[supplied by OMIM, Aug 2009]
Function: May play a role in male fertility. May act as a retinoid carrier protein within the epididymis.
Similarity: Belongs to the calycin superfamily. Lipocalin family.
Subcellular Location: Secreted .
GO process: response to hormone (IEA); transport (IEA)
GO component: extracellular region (IEA)
Domains: Calycin; Calycin-like; Lipocalin/cytosolic fatty-acid binding domain